Hadhb, hydroxyacyl-Coenzyme A dehydrogenase/3-ketoacyl-Coenzyme A thiolase/enoyl-Coenzyme A hydratase (trifunctional protein), beta subunit (Mus musculus)
============================================================

Lipid-related gene in the LIPID MAPS Proteome Database (LMP001450). Gene ID 231086. UniProt Q99JY0.

Synonyms: 4930479F15Rik; Mtpb; TP-beta
Map Location: 5 B1 5
EC Number: 2.3.1.16
Catalytic Activity: Acyl-CoA + acetyl-CoA = CoA + 3-oxoacyl-CoA.
Pathway: Lipid metabolism; fatty acid beta-oxidation.
Ptm: Acetylation of Lys-202 is observed in liver mitochondria from fasted mice but not from fed mice. {ECO:0000269 PubMed:23576753}.
Similarity: Belongs to the thiolase family. {ECO:0000305}.
Subcellular Location: Mitochondrion {ECO:0000250}. Mitochondrion inner membrane {ECO:0000250}. Mitochondrion outer membrane {ECO:0000250}. Endoplasmic reticulum {ECO:0000250}.
Subunit: Octamer of 4 alpha (HADHA) and 4 beta (HADHB) subunits. Interacts with RSAD2/viperin. {ECO:0000250}.
KEGG pathways: Fatty acid degradation
GO function: acetyl-CoA C-acyltransferase activity (IDA); enoyl-CoA hydratase activity (IEA); fatty-acyl-CoA binding (IEA); long-chain-3-hydroxyacyl-CoA dehydrogenase activity (IMP); long-chain-enoyl-CoA hydratase activity (IEA); NAD binding (IEA); poly(A) RNA binding (IEA)
GO process: fatty acid beta-oxidation (TAS)
GO component: endoplasmic reticulum (ISS); extracellular vesicular exosome (IEA); mitochondrial fatty acid beta-oxidation multienzyme complex (IC); mitochondrial inner membrane (IDA); mitochondrial nucleoid (IEA); mitochondrial outer membrane (ISS); mitochondrion (IDA)
Domains: Thiolase; Thiolase, C-terminal; Thiolase, N-terminal; Thiolase, active site; Thiolase, acyl-enzyme intermediate active site; Thiolase, conserved site; Thiolase-like; Thiolase-like, subgroup